Curated chemical-gene interactions, Comparative Toxicogenomics Database
Organism: Rattus norvegicus

Interactions in context:
- the compound inhibits the reaction [INS protein inhibits the reaction [Isoproterenol results in increased phosphorylation of PRKAA1 protein]] (PMID 19167487)

Compound: OPC 3911 (MeSH C060853)
